Relations of Homo sapiens OR10X1 in Comparative Toxicogenomics Database, through Pathway Commons
Gene-to-gene relations here were derived automatically, often by joining two papers through a shared chemical. They need not mean that one gene acts on the other.

OR10X1 is affected by CGP 52608 [PMID 28238834]; aflatoxin B1 [PMID 27153756]; benzo[a]pyrene [PMID 27901495]; valproic acid [PMID 29154799].
OR10X1 is in a complex with RORA.